# Cyclin dependent kinases
Organism: Homo sapiens
Source: HGNC, mainclass

Members (26):
1. CDK1, CDK10, CDK11A, CDK11B, CDK12, CDK13, CDK14, CDK15, CDK16, CDK17, CDK18, CDK19, CDK2, CDK20, CDK3, CDK4, CDK5, CDK6, CDK7, CDK8, CDK9, CDKL1, CDKL2, CDKL3, CDKL4, CDKL5